MNXR143110: Fucose 1-phosphate transport via phosphate antiport

Reaction: beta-L-fucose 1-phosphate [side 1] + 2 phosphate [side 2] = beta-L-fucose 1-phosphate [side 2] + 2 phosphate [side 1]
Mass and charge balanced. Transport between compartments.
Compounds:
- beta-L-fucose 1-phosphate (MNXM1107990; chebi:57268), C6H11O8P, charge -2, SMILES C[C@@H]1O[C@H](OP(=O)([O-])[O-])[C@@H](O)[C@H](O)[C@@H]1O
- phosphate (MNXM9; chebi:43474), HO4P, charge -2, SMILES [H]OP(=O)([O-])[O-]

The same reaction in each source database:
- BiGG FUCPt6_2 (Fucose 1-phosphate transport via phosphate antiport): 2 Phosphate [extracellular] + L-Fucose 1-phosphate [cytosol] = 2 Phosphate [cytosol] + L-Fucose 1-phosphate [extracellular]
- ModelSEED rxn10188 (Fucose 1-phosphate transport via phosphate antiport; FUCPt6_2): 2 Phosphate [inside] + L-Fucose 1-phosphate [outside] = 2 Phosphate [outside] + L-Fucose 1-phosphate [inside]
- VMH F1PPt: 2 hydrogenphosphate [cytosol] + L-Fucose 1-phosphate [extracellular] => 2 hydrogenphosphate [extracellular] + L-Fucose 1-phosphate [cytosol]
- VMH F1PPtpp: 2 hydrogenphosphate [cytosol] + L-Fucose 1-phosphate [periplasm] => L-Fucose 1-phosphate [cytosol] + 2 hydrogenphosphate [periplasm]
